Curated chemical-gene interactions, Comparative Toxicogenomics Database
Organism: Rattus norvegicus

The compound results in decreased activity of protein:
- Gstz1 (PMID 10471397)

The compound results in decreased expression of protein:
- Gstz1 (PMID 14599561)

Interactions in context:
- the compound results in decreased expression of and results in decreased activity of GSTZ1 protein (PMID 12019185, 31524376)
- GSTZ1 protein affects the metabolism of and results in increased activity of the compound (PMID 15144222)
- GSTZ1 protein affects the metabolism of the compound (PMID 12019185, 12441371, 14599561)

Compound: Dichloroacetic Acid (MeSH D003999)
